Virtual Cell model, repository virtualcell/vcdb: 190105_SCAB100P

Cell 190105 C3 T1, Cell 5 of paper. Parvalbumin buffer with Diffusion constant = 100 and 1.2% of nuclear envelope available for diffusion. Unlike in calbindin models, magnesium is allowed to vary and diffuse. Typically model from 0.55 (sic) to 1.5 seconds, timestep 0.00025 sec, keeping every second point.

Compartments: Cytoplasm; Extracellular; Nucleus; ER; Plasmalemma; Nuclear membrane; ER_Membrane

Species
- Mg_Cytoplasm [Cytoplasm]: initial 1000
- Ca_ATP_Cytoplasm [Cytoplasm]: initial 0.235
- Mg_ATP_Cytoplasm [Cytoplasm]: initial 3636
- Ca_Nucleus [Nucleus]: initial 0.129
- ATP_Nucleus [Nucleus]: initial 364
- Ca_ATP_Nucleus [Nucleus]: initial 0.235
- Mg_ATP_Nucleus [Nucleus]: initial 3636
- Mg_Nucleus [Nucleus]: initial 1000
- Ca_dye_Nucleus [Nucleus]: initial 2.81
- Dye_Nucleus [Nucleus]: initial 34.19
- Ca_Cytoplasm [Cytoplasm]: initial 0.129
- Ca_buffer_Cytoplasm [Cytoplasm]: initial 123.183
- Ca_Extracellular [Extracellular]: initial 1000
- Ca_dye_Cytoplasm [Cytoplasm]: initial 2.81
- Dye_Cytoplasm [Cytoplasm]: initial 34.19
- Buffer_Cytoplasm [Cytoplasm]: initial 3.6
- Buffer_Nucleus [Nucleus]: initial 3.6
- Ca_buffer_Nucleus [Nucleus]: initial 123.183
- Mg_buffer_Cytoplasm [Cytoplasm]: initial 146.939
- Mg_buffer_Nucleus [Nucleus]: initial 146.939
- ATP_Cytoplasm [Cytoplasm]: initial 364

Reactions
1. Ca:buffer (N): Buffer_Nucleus [Nucleus] + Ca_Nucleus [Nucleus] <=> Ca_buffer_Nucleus [Nucleus]
   rate = (((Kf_Ca_buffer_N * Buffer_Nucleus) * Ca_Nucleus) - (Kr_Ca_buffer_N * Ca_buffer_Nucleus))
   with Kf_Ca_buffer_N = 273.209 s-1.uM-1, Kr_Ca_buffer_N = 1.03 s-1
   in Nucleus
2. Mg:ATP1: ATP_Nucleus [Nucleus] + Mg_Nucleus [Nucleus] <=> Mg_ATP_Nucleus [Nucleus]
   rate = (((Kf * ATP_Nucleus) * Mg_Nucleus) - (Kr * Mg_ATP_Nucleus))
   with Kf = 1.5 s-1.uM-1, Kr = 150 s-1
   in Nucleus
3. Ca:buffer: Buffer_Cytoplasm [Cytoplasm] + Ca_Cytoplasm [Cytoplasm] <=> Ca_buffer_Cytoplasm [Cytoplasm]
   rate = (((Kf_Ca_buffer * Buffer_Cytoplasm) * Ca_Cytoplasm) - (Kr_Ca_buffer * Ca_buffer_Cytoplasm))
   with Kf_Ca_buffer = 273.209 s-1.uM-1, Kr_Ca_buffer = 1.03 s-1
   in Cytoplasm
4. Ca:dye: Ca_Cytoplasm [Cytoplasm] + Dye_Cytoplasm [Cytoplasm] <=> Ca_dye_Cytoplasm [Cytoplasm]
   rate = (((Kf_Ca_dye * Ca_Cytoplasm) * Dye_Cytoplasm) - (Kr_Ca_dye * Ca_dye_Cytoplasm))
   with Kf_Ca_dye = 600 s-1.uM-1, Kr_Ca_dye = 940.2 s-1
   in Cytoplasm
5. Ca:ATP1: ATP_Nucleus [Nucleus] + Ca_Nucleus [Nucleus] <=> Ca_ATP_Nucleus [Nucleus]
   rate = (((Kf * ATP_Nucleus) * Ca_Nucleus) - (Kr * Ca_ATP_Nucleus))
   with Kf = 150 s-1.uM-1, Kr = 30000 s-1
   in Nucleus
6. Ca:ATP: Ca_Cytoplasm [Cytoplasm] + ATP_Cytoplasm [Cytoplasm] <=> Ca_ATP_Cytoplasm [Cytoplasm]
   rate = (((Kf * Ca_Cytoplasm) * ATP_Cytoplasm) - (Kr * Ca_ATP_Cytoplasm))
   with Kf = 150 s-1.uM-1, Kr = 30000 s-1
   in Cytoplasm
7. Mg:ATP: Mg_Cytoplasm [Cytoplasm] + ATP_Cytoplasm [Cytoplasm] <=> Mg_ATP_Cytoplasm [Cytoplasm]
   rate = (((Kf * Mg_Cytoplasm) * ATP_Cytoplasm) - (Kr * Mg_ATP_Cytoplasm))
   with Kf = 1.5 s-1.uM-1, Kr = 150 s-1
   in Cytoplasm
8. Ca:dye (N): Ca_Nucleus [Nucleus] + Dye_Nucleus [Nucleus] <=> Ca_dye_Nucleus [Nucleus]
   rate = (((Kf_Ca_dye_N * Ca_Nucleus) * Dye_Nucleus) - (Kr_Ca_dye_N * Ca_dye_Nucleus))
   with Kf_Ca_dye_N = 600 s-1.uM-1, Kr_Ca_dye_N = 940.2 s-1
   in Nucleus
9. Mg:buffer: Buffer_Cytoplasm [Cytoplasm] + Mg_Cytoplasm [Cytoplasm] <=> Mg_buffer_Cytoplasm [Cytoplasm]
   rate = (((Kf * Buffer_Cytoplasm) * Mg_Cytoplasm) - (Kr * Mg_buffer_Cytoplasm))
   with Kf = 0.139592 s-1.uM-1, Kr = 3.42 s-1
   in Cytoplasm
10. Mg:buffer (N): Buffer_Nucleus [Nucleus] + Mg_Nucleus [Nucleus] <=> Mg_buffer_Nucleus [Nucleus]
   rate = (((Kf * Buffer_Nucleus) * Mg_Nucleus) - (Kr * Mg_buffer_Nucleus))
   with Kf = 0.139592 s-1.uM-1, Kr = 3.42 s-1
   in Nucleus
11. Ca:ATP flux: Ca_ATP_Cytoplasm [Cytoplasm] <=> Ca_ATP_Nucleus [Nucleus]
   rate = (PCa_ATP * (Ca_ATP_Cytoplasm - Ca_ATP_Nucleus))
   with PCa_ATP = 112 um.s-1
   in Nuclear membrane
12. Leak current: Ca_Extracellular [Extracellular] <=> Ca_Cytoplasm [Cytoplasm]
   rate = (Vmax * (Ca_rest ^ n) / ((Ca_rest ^ n) + (K ^ n)))
   with Ca_rest = 0.128969 1, Vmax = 174 uM.um.s-1, K = 0.06 1, n = 2.7 1
   in Plasmalemma
13. Ca_channel: Ca_Extracellular [Extracellular] <=> Ca_Cytoplasm [Cytoplasm]
   rate = ((I / (carrierValence * _F_)) * unitFactor)
   with carrierValence = 2 1, unitFactor = (1.0E9 / 1.0) uM.um3.C.s-1.pA-1.mol-1, k_off_tail = 550 s-1, A = 0.2 pA.um-2, offset = 0.15 pA.um-2, A_tail = 0.931 pA.um-2, T_off = 50 s-1, offset_tail = 0 pA.um-2, T_on = 800 s-1
   in Plasmalemma
14. ATP flux: ATP_Cytoplasm [Cytoplasm] <=> ATP_Nucleus [Nucleus]
   rate = (PATP * (ATP_Cytoplasm - ATP_Nucleus))
   with PATP = 112 um.s-1
   in Nuclear membrane
15. Ca_pump: Ca_Extracellular [Extracellular] <=> Ca_Cytoplasm [Cytoplasm]
   rate = (Vmax * (Ca_Cytoplasm ^ n) / ((Ca_Cytoplasm ^ n) + (K ^ n)))
   with Vmax = -174 uM.um3.molecules-1.s-1, K = 0.06 1, n = 2.7 1
   in Plasmalemma
16. Dye_flux: Dye_Cytoplasm [Cytoplasm] <=> Dye_Nucleus [Nucleus]
   rate = (Pdye * (Dye_Cytoplasm - Dye_Nucleus))
   with Pdye = 28.8 um.s-1
   in Nuclear membrane
17. Mg_flux: Mg_Cytoplasm [Cytoplasm] <=> Mg_Nucleus [Nucleus]
   rate = (Pmagnesium * (Mg_Cytoplasm - Mg_Nucleus))
   with Pmagnesium = 186.4 um.s-1
   in Nuclear membrane
18. Mg:buffer_flux: Mg_buffer_Cytoplasm [Cytoplasm] <=> Mg_buffer_Nucleus [Nucleus]
   rate = (PMgbuffer * (Mg_buffer_Cytoplasm - Mg_buffer_Nucleus))
   with PMgbuffer = 80 um.s-1
   in Nuclear membrane
19. Ca:Dye flux: Ca_dye_Cytoplasm [Cytoplasm] <=> Ca_dye_Nucleus [Nucleus]
   rate = (Pcadye * (Ca_dye_Cytoplasm - Ca_dye_Nucleus))
   with Pcadye = 28.8 um.s-1
   in Nuclear membrane
20. Ca_flux: Ca_Cytoplasm [Cytoplasm] <=> Ca_Nucleus [Nucleus]
   rate = (Pcalcium * (Ca_Cytoplasm - Ca_Nucleus))
   with Pcalcium = 186.4 um.s-1
   in Nuclear membrane
21. Buffer_flux: Buffer_Cytoplasm [Cytoplasm] <=> Buffer_Nucleus [Nucleus]
   rate = (Pbuffer * (Buffer_Cytoplasm - Buffer_Nucleus))
   with Pbuffer = 80 um.s-1
   in Nuclear membrane
22. Ca:buffer flux: Ca_buffer_Cytoplasm [Cytoplasm] <=> Ca_buffer_Nucleus [Nucleus]
   rate = (Pcabuffer * (Ca_buffer_Cytoplasm - Ca_buffer_Nucleus))
   with Pcabuffer = 80 um.s-1
   in Nuclear membrane
23. Mg:ATP flux: Mg_ATP_Cytoplasm [Cytoplasm] <=> Mg_ATP_Nucleus [Nucleus]
   rate = (PMg_ATP * (Mg_ATP_Cytoplasm - Mg_ATP_Nucleus))
   with PMg_ATP = 112 um.s-1
   in Nuclear membrane